MNXR155963: DM tudca3s(c)

Reaction: Tauroursodeoxycholic acid 3-sulfate (MNXM1094330) [side 1] = Tauroursodeoxycholic acid 3-sulfate (MNXM1094330) [side 2]
Mass and charge balanced. Transport between compartments.
Compounds:
- Tauroursodeoxycholic acid 3-sulfate (MNXM1094330; biggM:tudca3s)

The same reaction in each source database:
- BiGG DM_tudca3s_c (DM tudca3s(c)): Tauroursodeoxycholic acid 3-sulfate [model boundary] = Tauroursodeoxycholic acid 3-sulfate [cytosol]
- BiGG EX_tudca3s_e (EX tudca3s(e)): Tauroursodeoxycholic acid 3-sulfate [model boundary] = Tauroursodeoxycholic acid 3-sulfate [extracellular]
